Reaction: KDO 2 lipid A (MNXM1093284) [side 1] = Periplasmic lipid A binding protein (MNXM148424) [side 1] + alpha-Kdo-(2->4)-alpha-Kdo-(2->6)-lipid A (E. coli) (MNXM730505) [side 2]
Not balanced or not checked. Transport between compartments.

The same reaction in each source database:
- BiGG: KDO(2)-lipid (A) [extracellular] + Periplasmic lipid A binding protein [periplasm] = KDO 2  lipid  A  C110H196N2O39P2 [periplasm]

Names: Lipid A transport via vector periplasm to extracellular

Source identifiers: BiGG LIPAt2ex
MetaNetX MNXR159201
